Possible Homo sapiens genes, matched automatically to the figure's text: NAGK, GALE, GNE, GCK, GFPT1, FPGT, GPI, GMPPA, MPI, GALT, GALM, GAL, KY, CD34

Caption: Systems and molecular complexity in glycobiology. (a) The glycosylation machinery consists of an intricate network of metabolic pathways that interconvert monosaccharides and produce high-energy sugar nucleotides (full details of the pathways are available in [9]). The hexosamine pathway [46] that converts glucosamine (1) to UDP-N-acetylglucosamine (UDP-GlcNAc) (2) is highlighted in blue. The versatility of the glycosylation machinery is epitomized by the conversion of UDP-GlcNAc into N-acetylmannosamine (ManNAc) (3), a sugar that is metabolically converted to CMP-sialic acid (CMP-Sia; 4) by the pathway highlighted in red. UDP-GlcNAc and CMP-Sia, together with seven other sugar nucleotides, are transported into the endoplasmic reticulum (ER) and Golgi apparatus (5), where they are used for the production of complex oligosaccharides (6) that comprise the glycosylation profile of the cell surface. This profile is made up of proteins (such as the prion protein and CD34, shown here) and glycolipids such as ganglioside GM3, a glycosphingolipid. Sialic acid (Sia) is a ubiquitous terminal modification. (b) The chemical structures of glucosamine, UDP-GlcNAc, UDP-ManNAc, and CMP-Sia. (c) As well as being used to build complex oligosaccharides, UDP-GlcNAc is a high-energy building block that provides the GlcNAc residue required for O-GlcNAc protein modification in the cytosol [13]. (d) Slight modifications to the chemical structure of CMP-Sia elicit profound changes in biological activity. The membrane glycosphingolipid ganglioside GM3 (center) is converted to pro-apoptotic gangliosides GD3 by addition of Sia (top), whereas deacetylation of GM3 yields de-N-acetyl GM3, which has a growth stimulatory effect.
Paper: Large-scale approaches for glycobiology. Christopher T Campbell, et al. Genome Biol. 2005;6(11):236-236. PMC1297640, F1
Pathway figure: Systems and molecular complexity in glycobiology
